Candidate Homo sapiens genes, from OCR of the figure and alias matching: DDR2, HLF, SUFU, ACSL4, GPX4, ACSL3, SLC7A11, DKK1, STAT3, TCF4, FGFR4

Caption: The diagram of cell signaling pathways and molecules of ferroptosis in breast cancer. SUFU deletion increase the ferroptosis by activated by RSL3 via ACSL4. PKCβII activate ACSL4 to induce lipid peroxidation and improves the efficacy of immunotherapy. DKK1 inhibit their stem cell properties. Because CSCs are highly sensitive to ferroptosis, DKK1 induces SLC7A11 increasing and promote the development of metastase og CSC. DMOCPTL inhibit GPX4 to induce ferroptosis by EGR-1. 27HC exposure induce the overexpression of GPX4 to inhibit ferroptosis and increase the proliferation and metastasis. The upregulation of DDR2 elicits ferroptosis to recurrent breast cancer through the Hippo pathway. EMT induce DDR2 upregulation to active ferroptodis by regulating YAP/TAZ. GSK-3 β promoting erastin-induced ferroptosis by blocking Nrf2. p53 reduces the expression of SLC7A11 by inhibiting H2Bub1. FGFR4 suppress GSH synthesis and efflux of Fe2+ through β-catenin/TCF4/SLC7A1 signaling pathway.
Paper: Targeting ferroptosis, the achilles’ heel of breast cancer: A review. Yang Liu, et al. Front Pharmacol. 2022;13:1036140. PMC9709426, F2
Pathway figure: Targeting ferroptosis, the achilles’ heel of breast cancer: A review
